Target: SLC37A3
Organism: Homo sapiens
Identifier: Q8NCC5
Protein name: Sugar phosphate exchanger 3

Regulation collected from pathway and interaction resources:
1. FOXP3 (Forkhead box protein P3) regulates transcription of SLC37A3 [HTRIdb; PMID 20554955]

Intercellular roles and location: intracellular, receptor, transmembrane, transporter